Organism: Escherichia coli O6:H1 (strain CFT073 / ATCC 700928 / UPEC)

Member: Bifunctional polymyxin resistance protein ArnA, gene arnA (c2797), UniProt Q8FFM1, EC 2.1.2.13, 1.1.1.305
  UDP-alpha-D-glucuronate + NAD(+) = UDP-beta-L-threo-pentopyranos-4-ulose + CO2 + NADH [RHEA:24702]
  UDP-4-amino-4-deoxy-beta-L-arabinose + (6R)-10-formyltetrahydrofolate = UDP-4-deoxy-4-formamido-beta-L-arabinose + (6S)-5,6,7,8-tetrahydrofolate + H(+) [RHEA:24706]
  Function: Bifunctional enzyme that catalyzes the oxidative decarboxylation of UDP-glucuronic acid (UDP-GlcUA) to UDP-4-keto-arabinose (UDP-Ara4O) and the addition of a formyl group to UDP-4-amino-4-deoxy-L-arabinose (UDP-L-Ara4N) to form UDP-L-4-formamido-arabinose (UDP-L-Ara4FN). The modified arabinose is attached to lipid A and is required for resistance to polymyxin and cationic antimicrobial peptides.
  Evidence for the pathway: by sequence model
Member: UDP-4-amino-4-deoxy-L-arabinose--oxoglutarate aminotransferase, gene arnB (c2795), UniProt Q8FFM3, EC 2.6.1.87
  UDP-4-amino-4-deoxy-beta-L-arabinose + 2-oxoglutarate = UDP-beta-L-threo-pentopyranos-4-ulose + L-glutamate [RHEA:24710]
  Cofactors: pyridoxal 5'-phosphate
  Evidence for the pathway: by sequence model
Member: Undecaprenyl-phosphate 4-deoxy-4-formamido-L-arabinose transferase, gene arnC (c2796), UniProt Q8FFM2, EC 2.4.2.53
  UDP-4-deoxy-4-formamido-beta-L-arabinose + di-trans,octa-cis-undecaprenyl phosphate = 4-deoxy-4-formamido-alpha-L-arabinopyranosyl di-trans,octa-cis-undecaprenyl phosphate + UDP [RHEA:27722]
  Location: Cell inner membrane; Multi-pass membrane protein
  Evidence for the pathway: by sequence model
Member: Probable 4-deoxy-4-formamido-L-arabinose-phosphoundecaprenol deformylase ArnD, gene arnD (c2798), UniProt Q8FFM0, EC 3.5.1.n3
  4-deoxy-4-formamido-alpha-L-arabinopyranosyl di-trans,octa-cis-undecaprenyl phosphate + H2O = 4-amino-4-deoxy-alpha-L-arabinopyranosyl di-trans,octa-cis-undecaprenyl phosphate + formate [RHEA:27734]
  Function: Catalyzes the deformylation of 4-deoxy-4-formamido-L-arabinose-phosphoundecaprenol to 4-amino-4-deoxy-L-arabinose-phosphoundecaprenol. The modified arabinose is attached to lipid A and is required for resistance to polymyxin and cationic antimicrobial peptides.
  Evidence for the pathway: by sequence model
Member: Probable 4-amino-4-deoxy-L-arabinose-phosphoundecaprenol flippase subunit ArnE, gene arnE (c2800), UniProt Q8FFL8
  Location: Cell inner membrane; Multi-pass membrane protein
  Function: Translocates 4-amino-4-deoxy-L-arabinose-phosphoundecaprenol (alpha-L-Ara4N-phosphoundecaprenol) from the cytoplasmic to the periplasmic side of the inner membrane.
  Evidence for the pathway: by sequence model
Member: Probable 4-amino-4-deoxy-L-arabinose-phosphoundecaprenol flippase subunit ArnF, gene arnF (c2801), UniProt Q8FFL7
  Location: Cell inner membrane; Multi-pass membrane protein
  Function: Translocates 4-amino-4-deoxy-L-arabinose-phosphoundecaprenol (alpha-L-Ara4N-phosphoundecaprenol) from the cytoplasmic to the periplasmic side of the inner membrane.
  Evidence for the pathway: by sequence model
Member: 2-dehydro-3-deoxyphosphooctonate aldolase, gene kdsA (c1674), UniProt Q8FHZ8, EC 2.5.1.55
  D-arabinose 5-phosphate + phosphoenolpyruvate + H2O = 3-deoxy-alpha-D-manno-2-octulosonate-8-phosphate + phosphate [RHEA:14053]
  Location: Cytoplasm
  Evidence for the pathway: by sequence model
Member: 3-deoxy-manno-octulosonate cytidylyltransferase, gene kdsB (c1059), UniProt Q8FJA9, EC 2.7.7.38
  3-deoxy-alpha-D-manno-oct-2-ulosonate + CTP = CMP-3-deoxy-beta-D-manno-octulosonate + diphosphate [RHEA:23448]
  Location: Cytoplasm
  Evidence for the pathway: by sequence model
Member: 3-deoxy-D-manno-octulosonate 8-phosphate phosphatase KdsC, gene kdsC (c3958), UniProt P67653, EC 3.1.3.45
  3-deoxy-alpha-D-manno-2-octulosonate-8-phosphate + H2O = 3-deoxy-alpha-D-manno-oct-2-ulosonate + phosphate [RHEA:11500] PMID:19726684
  Cofactors: Mg(2+)
  Function: Catalyzes the hydrolysis of 3-deoxy-D-manno-octulosonate 8-phosphate (KDO 8-P) to 3-deoxy-D-manno-octulosonate (KDO) and inorganic phosphate.
  Evidence for the pathway: by similarity
Member: Arabinose 5-phosphate isomerase KdsD, gene kdsD (c3957), UniProt Q8FD73, EC 5.3.1.13
  D-arabinose 5-phosphate = D-ribulose 5-phosphate [RHEA:23104]
  Function: Involved in the biosynthesis of 3-deoxy-D-manno-octulosonate (KDO), a unique 8-carbon sugar component of lipopolysaccharides (LPSs). Catalyzes the reversible aldol-ketol isomerization between D-ribulose 5-phosphate (Ru5P) and D-arabinose 5-phosphate (A5P) (By similarity).
Member: UDP-glucose 6-dehydrogenase, gene ugd (c2555), UniProt Q8FG45, EC 1.1.1.22
  UDP-alpha-D-glucose + 2 NAD(+) + H2O = UDP-alpha-D-glucuronate + 2 NADH + 3 H(+) [RHEA:23596]

Pathway: lipopolysaccharide biosynthesis (bacterial outer membrane biogenesis) in Escherichia coli O6:H1 (strain CFT073 / ATCC 700928 / UPEC).
